# GDP-L-fucose biosynthesis I (from GDP-D-mannose) (PWY-66)

Organism: Pseudomonas aeruginosa PAO1
Source: PAMDB

## Proteins
GDP-mannose 4,6-dehydratase (gmd, PA5453)

## Metabolites
Hydrogen ion; Water; NADPH; NADP+; GDP-β-L-fucose; GDP-α-D-mannose; GDP-4-dehydro-6-deoxy-α-D-mannose